Heparan-sulfate-L-iduronate (cpd27243) in ModelSEED biochemistry

formula C68H100N4O55R3, charge -3; SMILES *[NH2+][C@@H](CO[C@@H]1OC[C@@H](O[C@@H]2O[C@H](CO)[C@H](O)[C@H](O[C@@H]3O[C@H](CO)[C@H](O)[C@H](O[C@@H]4O[C@H](C(=O)[O-])[C@@H](O[C@H]5O[C@H](CO)[C@@H](O[C@H]6O[C@@H](C(=O)[O-])[C@@H](O[C@H]7O[C@H](CO)[C@@H](OC8O[C@H](C(=O)[O-])[C@@H](OC9O[C@H](CO)[C@@H](OC%10O[C@@H](C(=O)[O-])[C@@H](O*)[C@H](O)[C@H]%10O)[C@H](O)[C@H]9NC(C)=O)[C@H](O)[C@H]8O)[C@H](O)[C@H]7NC(C)=O)[C@H](O)[C@H]6O)[C@H](O)[C@H]5NC(C)=O)[C@H](O)[C@H]4O)[C@H]3O)[C@H]2O)[C@H](O)[C@H]1O)C(*)=O

Synonyms: a [heparosan]-containing alpha-L-iduronate

MetaCyc Heparan-sulfate-L-iduronate

Formed in:
- H2O + Heparan-sulfate-L-IdoA-2S <=> Sulfate + H+ + Heparan-sulfate-L-iduronate (rxn17881, EC 3.1.6.13)
- Heparan-sulfate-D-glucuronate <=> Heparan-sulfate-L-iduronate (rxn18978, EC 5.1.3.17)
- Heparan <=> Heparan-sulfate-L-iduronate (rxn60117)
Consumed in:
- 3-phosphoadenylylsulfate + Heparan-sulfate-L-iduronate <=> Adenosine 3-5-bisphosphate + H+ + Heparan-sulfate-L-IdoA-2S (rxn21943, EC 2.8.2.-)
- H2O + Heparan-sulfate-L-iduronate <=> Acetate + H+ + HEPARIN-GLUCOSAMINE (rxn58316)